MNXR146999: primary_alcohol:NADP+ oxidoreductase

Reaction: an aldehyde (MNXM277) + NADPH (MNXM738702) = NADP(+) (MNXM5) + Primary alcohol (MNXM730356)
Not balanced or not checked.
Compounds:
- an aldehyde (MNXM277; chebi:17478), CHO*, charge 0, SMILES [*]C=O
- NADPH (MNXM738702; chebi:57783), C21H26N7O17P3, charge -4, SMILES NC(=O)C1=CN([C@@H]2O[C@H](COP(=O)([O-])OP(=O)([O-])OC[C@H]3O[C@@H](N4C=NC5=C4N=CN=C5N)[C@H](OP(=O)([O-])[O-])[C@@H]3O)[C@@H](O)[C@H]2O)C=CC1
- NADP(+) (MNXM5; chebi:58349), C21H25N7O17P3, charge -3, SMILES NC(=O)C1=CC=C[N+]([C@@H]2O[C@H](COP(=O)([O-])OP(=O)([O-])OC[C@H]3O[C@@H](N4C=NC5=C4N=CN=C5N)[C@H](OP(=O)([O-])[O-])[C@@H]3O)[C@@H](O)[C@H]2O)=C1
- Primary alcohol (MNXM730356; keggC:C00226), CH3O*, charge 0, SMILES [*]CO
EC numbers: 1.1.1.2 (alcohol dehydrogenase (NADP(+))); 1.1.1.71 (alcohol dehydrogenase [NAD(P)(+)])

The same reaction in each source database:
- KEGG R00625 (primary_alcohol:NADP+ oxidoreductase): Primary alcohol + NADP+ <=> Aldehyde + NADPH + H+
